An enzyme

Reaction
* 5-phospho-alpha-D-ribose 1,2-cyclic phosphate + H2O = alpha-D-ribose 1,5-bisphosphate

Reactions in KEGG
* alpha-D-Ribose 1,2-cyclic phosphate 5-phosphate + H2O <=> D-Ribose 1,5-bisphosphate (R10205)

Substrates
* 5-phospho-alpha-D-ribose 1,2-cyclic phosphate; H2O

Products
* alpha-D-ribose 1,5-bisphosphate

Pathways
* Phosphonate and phosphinate metabolism (map00440)
* Metabolic pathways (map01100)

The enzyme described above: phosphoribosyl 1,2-cyclic phosphate phosphodiesterase
EC 3.1.4.55
Class: Hydrolases > Acting on ester bonds > Phosphoric-diester hydrolases
Systematic name: 5-phospho-alpha-D-ribose 1,2-cyclic phosphate 2-phosphohydrolase (alpha-D-ribose 1,5-bisphosphate-forming)
Also called: phnP (gene name)

Comment
* Binds Mn2+ and Zn2+. Isolated from the bacterium Escherichia coli, where it participates in the degradation of methylphosphonate.

Orthologs
* phosphoribosyl 1,2-cyclic phosphate phosphodiesterase (phnP, K06167): E. coli phnP

History
* EC 3.1.4.55 created 2013

References
* Podzelinska K et al. Structure of PhnP, a phosphodiesterase of the carbon-phosphorus lyase pathway for phosphonate degradation. J Biol Chem 284:17216-26 (2009) PMID:19366688
* Hove-Jensen B et al. Physiological role of phnP-specified phosphoribosyl cyclic phosphodiesterase in catabolism of organophosphonic acids by the carbon-phosphorus lyase pathway. J Am Chem Soc 133:3617-24 (2011) PMID:21341651
* He SM et al. Structure and mechanism of PhnP, a phosphodiesterase of the carbon-phosphorus lyase pathway. Biochemistry 50:8603-15 (2011) PMID:21830807
